salviol synthase
KEGG ortholog K22634
Symbol: CYP71BE52
EC: 1.14.14.62

## Reactions catalysed
* Ferruginol + [Reduced NADPH---hemoprotein reductase] + Oxygen <=> Salviol + [Oxidized NADPH---hemoprotein reductase] + H2O (R11974)

## Pathways
* Diterpenoid biosynthesis (map00904)
* Biosynthesis of secondary metabolites (map01110)

## Functional classification
* KEGG Orthology (KO) > Brite Hierarchies > Protein families: metabolism > Cytochrome P450
* Enzymes > 1. Oxidoreductases > 1.14  Acting on paired donors, with incorporation or reduction of molecular oxygen > 1.14.14  With reduced flavin or flavoprotein as one donor, and incorporation of one atom of oxygen into the other donor > 1.14.14.62  salviol synthase
* Cytochrome P450 > Cytochrome P450, plant type > CYP71 family

## References
* Ignea C et al. Carnosic acid biosynthesis elucidated by a synthetic biology platform. Proc Natl Acad Sci U S A 113:3681-6 (2016) doi:10.1073/pnas.1523787113
